Rab7b (MGI:MGI:2442295)
GO-CAM causal activity model. Organism: Mus musculus.

Annotated activities:
- Rab7b acts causally upstream of or within cellular response to type II interferon [direct assay: PMID 19144319]
Other statements:
- Rab7b (located in phagocytic vesicle) [direct assay: PMID 19144319]